Caption: Model of alternative splicing regulation in the jasmonate signaling pathway mediated by JAZ2 and JAZ7. JA‐Ile (JA) negatively regulates JAZ2 by SCF COI1 complex and JAZ7 by other unknown pathways. JAZ2/7 represses the expression of transcription factor MYBs and bHLHs. These two types of transcription factors further regulate downstream pathways mediated by transcription factors, kinases, or ubiquitin. SKIP could interact with the transcription factor and kinases mediated pathways and ALY4 could interact with the ubiquitin mediated pathways. The SKIP and ALY4 are directly or indirectly involved in splicing regulation, which regulates alternative splicing of targeted genes (e.g. NUDX9, NRT1.8—Figure ; bHLH16—Figure ) by splicing factors SR or hnRNP family proteins
Paper: Jasmonate induced alternative splicing responses in Arabidopsis . Guanqiao Feng, et al. Plant Direct. 2020 Aug;4(8):e00245. PMC7450174, F8
Pathway figure: Alternative splicing regulation in the jasmonate signaling pathway mediated by JAZ2 and JAZ7
